Adenosine 3-5-bisphosphate (cpd00045) in ModelSEED biochemistry

formula C10H11N5O10P2, charge -4, mass 425.0; SMILES Nc1ncnc2c1ncn2[C@@H]1O[C@H](COP(=O)([O-])[O-])[C@@H](OP(=O)([O-])[O-])[C@H]1O; InChIKey WHTCPDAXWFLDIH-KQYNXXCUSA-J

Synonyms: 3',5'-ADP; 3',5'-di-O-phosphonatoadenosine; 3'-Phosphoadenylate; Adenosine 3',5'-bisphosphate; Adenosine3-5-bisphosphate; PAP; Phosphoadenosine phosphate; adenosine 3',5'-bismonophosphate

KEGG C00054; MetaCyc 3-5-ADP; ChEBI 58343; BiGG pap

Formed in:
- H2O + 3-phosphoadenylylsulfate => Adenosine 3-5-bisphosphate + Sulfate + 2 H+ (rxn00359, EC 3.6.1.9, 3.6.2.2)
- 3-phosphoadenylylsulfate + Estradiol <=> Adenosine 3-5-bisphosphate + H+ + Estradiol-17beta 3-sulfate (rxn00385, EC 2.8.2.15)
- 3-phosphoadenylylsulfate + 2-Methoxyestrone <=> Adenosine 3-5-bisphosphate + H+ + 2-Methoxyestrone 3-sulfate (rxn00386, EC 2.8.2.15)
- 3-phosphoadenylylsulfate + 2-Methoxyestradiol-17beta <=> Adenosine 3-5-bisphosphate + H+ + 2-Methoxyestradiol-17beta 3-sulfate (rxn00387, EC 2.8.2.15)
- 3-phosphoadenylylsulfate + Choline <=> Adenosine 3-5-bisphosphate + H+ + Choline sulfate (rxn00755, EC 2.8.2.6)
- 3-phosphoadenylylsulfate + Estrone <=> Adenosine 3-5-bisphosphate + H+ + Estrone 3-sulfate (rxn01690, EC 2.8.2.15, 2.8.2.4)
- 3-phosphoadenylylsulfate + Cortisol <=> Adenosine 3-5-bisphosphate + H+ + Cortisol 21-sulfate (rxn02037, EC 2.8.2.18)
- 3-phosphoadenylylsulfate + Desulfoglucotropeolin <=> Adenosine 3-5-bisphosphate + H+ + Glucotropeolin (rxn02300, EC 2.8.2.24)
- 3-phosphoadenylylsulfate + Quercetin 3,3'-bissulfate => Adenosine 3-5-bisphosphate + 2 H+ + Quercetin 3,3',7-trissulfate (rxn02354, EC 2.8.2.28)
- 3-phosphoadenylylsulfate + DHA <=> Adenosine 3-5-bisphosphate + H+ + Dehydroepiandrosterone sulfate (rxn02445, EC 2.8.2.2)
- 3-phosphoadenylylsulfate + Phenolic steroid <=> Adenosine 3-5-bisphosphate + H+ + Steroid O-sulfate (rxn02773, EC 2.8.2.15)
- 3-phosphoadenylylsulfate + Quercetin 3,4'-bissulfate => Adenosine 3-5-bisphosphate + H+ + Quercetin 3,4',7-trissulfate (rxn04624, EC 2.8.2.28)
- 3-phosphoadenylylsulfate + Glycochenodeoxycholate <=> Adenosine 3-5-bisphosphate + H+ + Glycochenodeoxycholate 7-sulfate (rxn05043, EC 2.8.2.34)
- 3-phosphoadenylylsulfate + trdrd <=> Adenosine 3-5-bisphosphate + H+ + Sulfite + trdox (rxn05239, EC 1.8.4.8)
- 3-phosphoadenylylsulfate + Alcohol <=> Adenosine 3-5-bisphosphate + H+ + Alkyl sulfate (rxn05877, EC 2.8.2.2)
- 3-phosphoadenylylsulfate + Thiol <=> Adenosine 3-5-bisphosphate + H+ + S-Alkyl thiosulfate (rxn05944, EC 2.8.2.16)
- 3-phosphoadenylylsulfate + Phenol <=> Adenosine 3-5-bisphosphate + H+ + Arylsulfate (rxn05946, EC 2.8.2.1)
- CoA + apo-ACP <=> Adenosine 3-5-bisphosphate + ACP (rxn06023, EC 2.7.8.-, 2.7.8.7)
- 3-phosphoadenylylsulfate + Heparamine <=> Adenosine 3-5-bisphosphate + Heparin (rxn06101, EC 2.8.2.8)
- 3-phosphoadenylylsulfate + Chondroitin <=> Adenosine 3-5-bisphosphate + H+ + Chondroitin 4-sulfate (rxn06114, EC 2.8.2.5)
- 3-phosphoadenylylsulfate + Chondroitin <=> Adenosine 3-5-bisphosphate + H+ + Chondroitin 6-sulfate (rxn06115, EC 2.8.2.17, 2.8.2.33)
- 3-phosphoadenylylsulfate + Protein tyrosine <=> Adenosine 3-5-bisphosphate + H+ + Protein tyrosine-O-sulfate (rxn06183, EC 2.8.2.20)
- 3-phosphoadenylylsulfate + Amine <=> Adenosine 3-5-bisphosphate + H+ + Sulfamate (rxn06249, EC 2.8.2.3)
- 3-phosphoadenylylsulfate + Cerebroside <=> Adenosine 3-5-bisphosphate + H+ + Sulfatide (rxn06558, EC 2.8.2.11)
- 3-phosphoadenylylsulfate + Heparin-glucosamine <=> Adenosine 3-5-bisphosphate + Heparin-glucosamine 3-O-sulfate (rxn06572, EC 2.8.2.23)
- 3-phosphoadenylylsulfate + alpha-D-Glucosyl-1,6-alpha-D-glucosyl-1,6-alpha-D-glucosyl-1,3-1-O- alkyl-2-O-acylglycerol <=> Adenosine 3-5-bisphosphate + H+ + 6-Sulfo-alpha-D-glucosyl-1,6-alpha-D-glucosyl-1,6-alpha-D-glucosyl- 1,3-1-O-alkyl-2-O-acylglycerol (rxn06753, EC 2.8.2.19)
- 3-phosphoadenylylsulfate + Digalactosylceramide <=> Adenosine 3-5-bisphosphate + H+ + Digalactosylceramidesulfate (rxn06854, EC 2.8.2.11)
- 3-phosphoadenylylsulfate + Heparan sulfate alpha-D-glucosaminide <=> Adenosine 3-5-bisphosphate + H+ + [Heparan sulfate]-glucosamine 3-sulfate (rxn06975, EC 2.8.2.23, 2.8.2.29)
- 3-phosphoadenylylsulfate + 2 H+ + Dermatan <=> Adenosine 3-5-bisphosphate + Dermatan 6'-sulfate (rxn07228, EC 2.8.2.33)
- 3-phosphoadenylylsulfate + Petromyzonol <=> Adenosine 3-5-bisphosphate + H+ + Petromyzonol 24-sulfate (rxn07604, EC 2.8.2.31)
- 3-phosphoadenylylsulfate + Scymnol <=> Adenosine 3-5-bisphosphate + H+ + 5beta-Scymnol sulfate (rxn07605, EC 2.8.2.32)
- 3-phosphoadenylylsulfate + glutaredoxin (reduced) <=> Adenosine 3-5-bisphosphate + H+ + Sulfite + glutaredoxin (oxidized) (rxn09069, EC 1.8.4.8)
- H2O + CoA => Adenosine 3-5-bisphosphate + 2 H+ + Phosphopantetheine (rxn09532)
- Adenosine 3-5-bisphosphate [outside] <=> Adenosine 3-5-bisphosphate [inside] (rxn09665)
- 3-phosphoadenylylsulfate + TRHL <=> Adenosine 3-5-bisphosphate + H+ + trehalose 2 sulfate (rxn10671)
- CoA <=> Adenosine 3-5-bisphosphate + ACP (rxn11198)
- NADPH + 3'-Phosphoadenylylselenate => NADP + Adenosine 3-5-bisphosphate + H+ + Selenite (rxn11637)
- 3-phosphoadenylylsulfate + Indolylmethyl-desulfoglucosinolate <=> Adenosine 3-5-bisphosphate + H+ + Glucobrassicin (rxn11704, EC 2.8.2.-)
- 3-phosphoadenylylsulfate + thioredoxin-dithiol <=> Adenosine 3-5-bisphosphate + Sulfite + trdox (rxn13027)
- 3-phosphoadenylylsulfate + Cholesterol <=> Adenosine 3-5-bisphosphate + H+ + Cholesterol sulfate (rxn14026, EC 2.8.2.14, 2.8.2.2)
- 3-phosphoadenylylsulfate + [Heparan sulfate]-glucosamine <=> Adenosine 3-5-bisphosphate + 2 H+ + [Heparan sulfate]-N-sulfoglucosamine (rxn14032, EC 2.8.2.8)
- 3-phosphoadenylylsulfate + 3-Methylthiopropyl-desulfoglucosinolate <=> Adenosine 3-5-bisphosphate + H+ + Glucoiberverin (rxn14133, EC 2.8.2.-)
- 3-phosphoadenylylsulfate + Pregnenolone <=> Adenosine 3-5-bisphosphate + H+ + Pregnenolone sulfate (rxn14214, EC 2.8.2.14, 2.8.2.2)
- 3-phosphoadenylylsulfate + Desulfoglucosinolate <=> Adenosine 3-5-bisphosphate + H+ + Glucosinolate (rxn14281, EC 2.8.2.-)
- 3-phosphoadenylylsulfate + 4-Methylthiobutyl-desulfoglucosinolate <=> Adenosine 3-5-bisphosphate + H+ + Glucoerucin (rxn14362, EC 2.8.2.-)
- 3-phosphoadenylylsulfate + 7-Hydroxymethyl-12-methylbenz[a]anthracene <=> Adenosine 3-5-bisphosphate + H+ + 7-Hydroxymethyl-12-methylbenz[a]anthracene sulfate (rxn16281, EC 2.8.2.14)
- 3-phosphoadenylylsulfate + ALPHA-D-GLUCOSYL-ETCETERA-ACYLGLYCEROL <=> Adenosine 3-5-bisphosphate + H+ + 6-SULFO-ALPHA-ETCETERA-ACYLGLYCEROL (rxn17733, EC 2.8.2.19)
- 3-phosphoadenylylsulfate + Heparan-sulfate-D-GlcNS <=> Adenosine 3-5-bisphosphate + H+ + Heparan-sulfate-3-N-disulfate (rxn17734, EC 2.8.2.23, 2.8.2.29)
- 3-phosphoadenylylsulfate + HEPARIN-GLUCOSAMINE <=> Adenosine 3-5-bisphosphate + H+ + HEPARIN-GLUCOSAMINE-3-O-SULFATE (rxn17736, EC 2.8.2.30)
- 3-phosphoadenylylsulfate + Alcohols <=> Adenosine 3-5-bisphosphate + H+ + Organo-Sulfates (rxn19109, EC 2.8.2.2)
- 3-phosphoadenylylsulfate + Aryl-Alcohol <=> Adenosine 3-5-bisphosphate + Aryl-sulfates (rxn19194, EC 2.8.2.1)
- 3-phosphoadenylylsulfate + All-Amines <=> Adenosine 3-5-bisphosphate + Sulfamates (rxn19197, EC 2.8.2.3)
- 3-phosphoadenylylsulfate + Chondroitin-N-acetyl-galactosamines <=> Adenosine 3-5-bisphosphate + H+ + CHONDROITIN-4-SULFATE (rxn19304, EC 2.8.2.5)
- 3-phosphoadenylylsulfate + Chondroitin-N-acetyl-galactosamines <=> Adenosine 3-5-bisphosphate + H+ + Chondroitin-GalNAc-6S (rxn19306, EC 2.8.2.17)
- CoA + APO-ENTB + Apo-Aryl-Carrier-Proteins <=> Adenosine 3-5-bisphosphate + ENTB-CPLX + Holo-Aryl-Carrier-Proteins (rxn19670)
- 3-phosphoadenylylsulfate + A-GALACTOSYLCERAMIDE <=> Adenosine 3-5-bisphosphate + H+ + Sulfatide (rxn19751, EC 2.8.2.11)
- 3-phosphoadenylylsulfate + HEPARIN-GLUCOSAMINE <=> Adenosine 3-5-bisphosphate + 2 H+ + Heparan-sulfate-D-GlcNS (rxn19888, EC 2.8.2.8)
- 3-phosphoadenylylsulfate + KERATAN <=> Adenosine 3-5-bisphosphate + KERATAN-6-SULFATE (rxn19960, EC 2.8.2.21)
- 3-phosphoadenylylsulfate + Protein-Tyrosines <=> Adenosine 3-5-bisphosphate + H+ + Protein-tyrosine-O-sulfates (rxn20624, EC 2.8.2.20)
- 3-phosphoadenylylsulfate + Quercetin 3,4',7-trissulfate => Adenosine 3-5-bisphosphate + H+ + quercetin 3, 7, 3', 4'-tetrasulfate (rxn20876)
- 3-phosphoadenylylsulfate + Quercetin 3,3',7-trissulfate => Adenosine 3-5-bisphosphate + H+ + quercetin 3, 7, 3', 4'-tetrasulfate (rxn20877)
- 3-phosphoadenylylsulfate + 3' methylquercetin 3-sulphate <=> Adenosine 3-5-bisphosphate + H+ + isorhamnetin 3, 4'-bisulphate (rxn20886)
- 3-phosphoadenylylsulfate + 12-Hydroxyjasmonates <=> Adenosine 3-5-bisphosphate + H+ + 12-Hydroxyjasmonate-Sulfates (rxn20924, EC 2.8.2.-)
- 3-phosphoadenylylsulfate + 11-Hydroxyjasmonates <=> Adenosine 3-5-bisphosphate + H+ + CPD-11256 (rxn20926, EC 2.8.2.-)
- CoA + Apo-AsbD-Proteins <=> Adenosine 3-5-bisphosphate + H+ + Holo-AsbD-Proteins (rxn21032)
- 3-phosphoadenylylsulfate + 1H-indole-3-ethanol, 5-hydroxy- <=> Adenosine 3-5-bisphosphate + H+ + 5-hydroxytryptophol sulfate (rxn21118, EC 2.8.2.1)
- 3-phosphoadenylylsulfate + (22R,23R)-28-homobrassinolide <=> Adenosine 3-5-bisphosphate + 28-Homobrassinosteroid-Sulfates (rxn21167)
- 3-phosphoadenylylsulfate + (22R,23R)-28-homobrassinolide <=> Adenosine 3-5-bisphosphate + H+ + (22R,23R)-28-homobrassinolide-22-sulfate (rxn21168)
- 3-phosphoadenylylsulfate + (22R,23R)-28-homocastasterone <=> Adenosine 3-5-bisphosphate + 28-Homocastasterone-Sulfates (rxn21171, EC 2.8.2.M2)
- 3-phosphoadenylylsulfate + (22R,23R)-28-homocastasterone <=> Adenosine 3-5-bisphosphate + H+ + (22R,23R)-28-homocastasterone-22-O-sulfate (rxn21172)
- 3-phosphoadenylylsulfate + Brassinolide <=> Adenosine 3-5-bisphosphate + Brassinolide-Sulfates (rxn21173)
- 3-phosphoadenylylsulfate + Castasterone <=> Adenosine 3-5-bisphosphate + Castasterone-Sulfates (rxn21174)
- 3-phosphoadenylylsulfate + 24-epi-Brassinolide <=> Adenosine 3-5-bisphosphate + 24-Epibrassinolide-Sulfates (rxn21176)
- 3-phosphoadenylylsulfate + 24-epicathasterone <=> Adenosine 3-5-bisphosphate + 24-Epicathasterone-Sulfates (rxn21177)
- 3-phosphoadenylylsulfate + 24-epicathasterone <=> Adenosine 3-5-bisphosphate + H+ + 24-epicathasterone-22-O-sulfate (rxn21178)
- CoA + VC0771-MONOMER <=> Adenosine 3-5-bisphosphate + CPLX-7944 (rxn21293)
- 3-phosphoadenylylsulfate + Dermatan-NacGal <=> Adenosine 3-5-bisphosphate + H+ + Dermatan-NAcGal-4-sulfates (rxn21939, EC 2.8.2.35)
- 3-phosphoadenylylsulfate + Heparan-sulfate-L-iduronate <=> Adenosine 3-5-bisphosphate + H+ + Heparan-sulfate-L-IdoA-2S (rxn21943, EC 2.8.2.-)
- 3-phosphoadenylylsulfate + Heparan-sulfate-D-glucuronate <=> Adenosine 3-5-bisphosphate + H+ + Heparan-sulfate-GlcA2S (rxn21945, EC 2.8.2.-)
- 3-phosphoadenylylsulfate + Chondroitin-D-glucuronates <=> Adenosine 3-5-bisphosphate + H+ + Chondroitin-sulfate-GlcA2S (rxn21947, EC 2.8.2.-)
- 3-phosphoadenylylsulfate + DERMATAN-L-IDURONATE <=> Adenosine 3-5-bisphosphate + H+ + Dermatan-sulfate-L-IdoA2S (rxn21948, EC 2.8.2.-)
- 3-phosphoadenylylsulfate + Heparan-sulfate-D-GlcNS <=> Adenosine 3-5-bisphosphate + H+ + Heparan-GlcN-6-N-bisulfate (rxn21949, EC 2.8.2.-)
- 3-phosphoadenylylsulfate + Heparan-GlcN-6-N-bisulfate <=> Adenosine 3-5-bisphosphate + Heparan-Glc-N-3-6-trisulfate (rxn21951, EC 2.8.2.-)
- NADPH + 3-phosphoadenylylsulfate => NADP + Adenosine 3-5-bisphosphate + Sulfite (rxn24224, EC 1.8.1.-)
- 3-phosphoadenylylsulfate + Dermatan-NAcGal-4-sulfates <=> Adenosine 3-5-bisphosphate + H+ + Dermatan-NAcGal-46-disulfates (rxn24528, EC 2.8.2.33)
- 3-phosphoadenylylsulfate + CHONDROITIN-4-SULFATE <=> Adenosine 3-5-bisphosphate + H+ + CHONDROITIN-46-DISULFATE (rxn24530, EC 2.8.2.33)
- 3-phosphoadenylylsulfate + 5-methylthiopentyldesulfoglucosinolate <=> Adenosine 3-5-bisphosphate + H+ + Glucoberteroin (rxn27056, EC 2.8.2.-)
- 3-phosphoadenylylsulfate + 6-methylthiohexyldesulfoglucosinolate <=> Adenosine 3-5-bisphosphate + H+ + Glucolesquerellin (rxn27057, EC 2.8.2.-)
- 3-phosphoadenylylsulfate + 7-methylthioheptyldesulfoglucosinolate <=> Adenosine 3-5-bisphosphate + H+ + 7-Methylthioheptyl glucosinolate (rxn27058, EC 2.8.2.-, 2.8.2.38)
- 3-phosphoadenylylsulfate + 8-methylthiooctyldesulfoglucosinolate <=> Adenosine 3-5-bisphosphate + H+ + 8-Methylthiooctyl glucosinolate (rxn27059, EC 2.8.2.-)
- 3-phosphoadenylylsulfate + Thiols <=> Adenosine 3-5-bisphosphate + H+ + S-Alkyl thiosulfate (rxn27316, EC 2.8.2.16)
- CoA + ENTF-MONOMER <=> Adenosine 3-5-bisphosphate + ENTF-PANT (rxn27847)
- CoA + apoprotein [acyl carrier protein] <=> Adenosine 3-5-bisphosphate + ACP (rxn29984, EC 2.7.8.7)
- 3-phosphoadenylylsulfate [outside] + Adenosine 3-5-bisphosphate [inside] <=> 3-phosphoadenylylsulfate [inside] + Adenosine 3-5-bisphosphate [outside] (rxn34395)
- 3-phosphoadenylylsulfate + L-Tyrosine <=> Adenosine 3-5-bisphosphate + Protein L-tyrosine sulfate (rxn35445)
- 3-phosphoadenylylsulfate + Substituted amine <=> Adenosine 3-5-bisphosphate + 2 H+ + Sulfamate (rxn39365)
- 3-phosphoadenylylsulfate + Ga2-Cer <=> Adenosine 3-5-bisphosphate + (Gal)2(S)1(Cer)1 (rxn39610)
- 3-phosphoadenylylsulfate + Dermatan <=> Adenosine 3-5-bisphosphate + H+ + Dermatan 6'-sulfate (rxn39803)
- CoA + Myosin light chain <=> Adenosine 3-5-bisphosphate + H+ + ACP (rxn40782, EC 2.7.8.7)
- 3-phosphoadenylylsulfate + Primary-Amines <=> Adenosine 3-5-bisphosphate + 2 H+ + Sulfamates (rxn41179, EC 2.8.2.3)
- 3-phosphoadenylylsulfate + omega-hydroxy-MK-9 DH-2 <=> Adenosine 3-5-bisphosphate + H+ + S881 (rxn41467, EC 2.8.2.f)
- 3-phosphoadenylylsulfate + Phenols <=> Adenosine 3-5-bisphosphate + H+ + Aryl-sulfates (rxn42097)
- 3-phosphoadenylylsulfate + Z-12-hydroxyjasmonate <=> Adenosine 3-5-bisphosphate + H+ + cis-12-sulfojasmonate (rxn42498, EC 2.8.2.39)
- CoA + Apo-Aryl-Carrier-Proteins <=> Adenosine 3-5-bisphosphate + H+ + Holo-Aryl-Carrier-Proteins (rxn42961)
- 3-phosphoadenylylsulfate + Castasterone <=> Adenosine 3-5-bisphosphate + H+ + castasterone 22-O-sulfate (rxn43268)
- 3-phosphoadenylylsulfate + TRHL <=> Adenosine 3-5-bisphosphate + H+ + 2-O-sulfo-alpha,alpha-trehalose (rxn43470, EC 2.8.2.37)
- 3-phosphoadenylylsulfate + A-GALACTOSYLCERAMIDE <=> Adenosine 3-5-bisphosphate + H+ + galactosylceramide-sulfate (rxn43650, EC 2.8.2.11)
- 3-phosphoadenylylsulfate + 1-Alkyl-2-acyl-3D-galactosyl-sn-glycerol <=> Adenosine 3-5-bisphosphate + H+ + Seminolipids (rxn43669)
- 3-phosphoadenylylsulfate + Cerebrosides <=> Adenosine 3-5-bisphosphate + H+ + Sulfatide (rxn43804)
- CoA + VibB <=> Adenosine 3-5-bisphosphate + H+ (rxn44074)
- 3-phosphoadenylylsulfate + sLex-Antigen <=> Adenosine 3-5-bisphosphate + H+ (rxn45541)
- 3-phosphoadenylylsulfate + Brassinolide <=> Adenosine 3-5-bisphosphate + H+ + brassinolide 22-O-sulfate (rxn45601)
- 3-phosphoadenylylsulfate + p-Cresol <=> Adenosine 3-5-bisphosphate + H+ + 4-methylphenyl sulfate (rxn45610)
- 3-phosphoadenylylsulfate + Aliphatic-desulfoglucosinolates <=> Adenosine 3-5-bisphosphate + H+ + Glucosinolates (rxn46212)
- CoA + Myosin light chain <=> Adenosine 3-5-bisphosphate + H+ (rxn46845)
- 3-phosphoadenylylsulfate + Indoxyl <=> Adenosine 3-5-bisphosphate + H+ + indol-3-yl sulfate (rxn48046)
- 3-phosphoadenylylsulfate + chondroitin beta-D-glucuronate <=> Adenosine 3-5-bisphosphate + 2 H+ + Chondroitin 6-sulfate (rxn48663)
- 3-phosphoadenylylsulfate + alpha-D-Glucosyl-1,6-alpha-D-glucosyl-1,6-alpha-D-glucosyl-1,3-1-O- alkyl-2-O-acylglycerol <=> Adenosine 3-5-bisphosphate + H+ + 6-sulfo-alpha-D-glucosyl-(1->6)-alpha-D-glucosyl-(1->6)-alpha-D-glucosyl-(1->3)-1-alkyl-2-acylglycerol (rxn48821)
- 3-phosphoadenylylsulfate + Thiol <=> Adenosine 3-5-bisphosphate + H+ + S-alkyl thiosulfate (rxn48919)
- 3-phosphoadenylylsulfate + alpha-D-glucosaminyl-[heparan sulfate](n) <=> Adenosine 3-5-bisphosphate + H+ + 3-sulfo-alpha-D-glucosaminyl-[heparan sulfate](n) (rxn48989)
- 3-phosphoadenylylsulfate + chondroitin beta-D-glucuronate <=> Adenosine 3-5-bisphosphate + H+ + Chondroitin 4-sulfate (rxn49032)
- 3-phosphoadenylylsulfate + L-tyrosyl-[protein] <=> Adenosine 3-5-bisphosphate + H+ + O-sulfo-L-tyrosine-[protein] (rxn49096)
- 3-phosphoadenylylsulfate + Cerebroside <=> Adenosine 3-5-bisphosphate + H+ + galactosylceramide-sulfate (rxn49361)
- 3-phosphoadenylylsulfate + alpha-D-glucosaminyl-[heparan sulfate](n) <=> Adenosine 3-5-bisphosphate + 2 H+ + N-sulfo-alpha-D-glucosaminyl-[heparan sulfate](n) (rxn49445)
- 3-phosphoadenylylsulfate + Aralkylamine <=> Adenosine 3-5-bisphosphate + 2 H+ + Sulfamate (rxn49597)
- 3-phosphoadenylylsulfate + LacCer <=> Adenosine 3-5-bisphosphate + H+ + beta-D-3-sulfogalactosyl-(1->4)-beta-D-glucosyl-(1<->1')-N-acylsphing-4-enine (rxn51434)
- 3-phosphoadenylylsulfate + a 1,2-diacyl-3-O-(beta-D-galactosyl)-sn-glycerol <=> Adenosine 3-5-bisphosphate + H+ + 1,2-diacyl-3-(3-O-sulfo-beta-D-galactosyl)-sn-glycerol (rxn51436)
- 3-phosphoadenylylsulfate + beta-D-Gal-(1<->1')-Cer <=> Adenosine 3-5-bisphosphate + H+ + 1-(3-O-sulfo-beta-D-galactosyl)-ceramide (rxn51701)
- CoA + apo-[peptidyl-carrier protein] <=> Adenosine 3-5-bisphosphate + H+ + holo-[peptidyl-carrier protein] (rxn52235)
- Acetyl-CoA + apo-ACP <=> Adenosine 3-5-bisphosphate + Acetyl-ACP (rxn52310)
- 3-phosphoadenylylsulfate + Dermatan <=> Adenosine 3-5-bisphosphate + H+ + dermatan 4'-sulfate (rxn52544)
- CoA + apo-[aryl-carrier protein] <=> Adenosine 3-5-bisphosphate + H+ + holo-[aryl-carrier protein] (rxn52617)
- H2O + Butyryl-CoA => Adenosine 3-5-bisphosphate + 2 H+ + S-butanoyl-4'-phosphopantetheine (rxn52864)
- H2O + Hexanoyl-CoA => Adenosine 3-5-bisphosphate + 2 H+ + hexanoyl-4'-phosphopantetheine (rxn52865)
- H2O + Octanoyl-CoA => Adenosine 3-5-bisphosphate + 2 H+ + S-octanoyl-4'-phosphopantetheine (rxn52867)
- H2O + Decanoyl-CoA => Adenosine 3-5-bisphosphate + 2 H+ + decanoyl-4'-phosphopantetheine (rxn52868)
- H2O + Lauroyl-CoA => Adenosine 3-5-bisphosphate + 2 H+ + S-dodecanoyl-4'-phosphopantetheine (rxn52869)
- H2O + Myristoyl-CoA => Adenosine 3-5-bisphosphate + 2 H+ + tetradecanoyl-4'-phosphopantetheine (rxn52870)
- H2O + Palmitoyl-CoA => Adenosine 3-5-bisphosphate + 2 H+ + S-hexadecanoyl-4'-phosphopantetheine (rxn52871)
- H2O + Choloyl-CoA => Adenosine 3-5-bisphosphate + 2 H+ + S-choloyl-4'-phosphopantetheine (rxn52872)
- H2O + 3alpha,7alpha,12alpha-trihydroxy-5beta-cholestan-26-oyl-CoA => Adenosine 3-5-bisphosphate + 2 H+ + 3alpha,7alpha,12alpha-trihydroxy-5beta-cholestan-26-oyl-4'-phosphopantetheine (rxn52873)
- H2O + an acyl-CoA <=> Adenosine 3-5-bisphosphate + 2 H+ + an acyl-4'-phosphopantetheine (rxn52874)
- 3-phosphoadenylylsulfate + Lithocholate <=> Adenosine 3-5-bisphosphate + H+ + lithocholate sulfate (rxn53067)
- 3-phosphoadenylylsulfate + Ethinylestradiol <=> Adenosine 3-5-bisphosphate + H+ + 17alpha-ethynylestradiol 3-sulfate (rxn53103)
- 3-phosphoadenylylsulfate + Cerebrosterol <=> Adenosine 3-5-bisphosphate + H+ + (24S)-hydroxycholesterol 24-sulfate (rxn53304)
- 3-phosphoadenylylsulfate + Cerebrosterol <=> Adenosine 3-5-bisphosphate + H+ + (24S)-hydroxycholesterol 3-sulfate (rxn53305)
- 3-phosphoadenylylsulfate + (24S)-hydroxycholesterol 24-sulfate <=> Adenosine 3-5-bisphosphate + H+ + (24S)-hydroxycholesterol 3,24-disulfate (rxn53306)
- 3-phosphoadenylylsulfate + an aliphatic (Z)-desulfo-glucosinolate <=> Adenosine 3-5-bisphosphate + H+ + a (Z)-omega-(methylsulfanyl)-N-sulfo-alkylhydroximate S-glucoside (rxn53355)
- CoA + apo-[BtrI ACP] <=> Adenosine 3-5-bisphosphate + H+ + holo-[BtrI ACP] (rxn53608)
- 3-phosphoadenylylsulfate + Chondroitin 4-sulfate <=> Adenosine 3-5-bisphosphate + H+ + chondroitin 4',6'-bissulfate (rxn53679)
- 3-phosphoadenylylsulfate + dermatan 4'-sulfate <=> Adenosine 3-5-bisphosphate + H+ + dermatan 4',6'-bissulfate (rxn53680)
- CoA + apo-[D-alanyl-carrier protein] <=> Adenosine 3-5-bisphosphate + H+ + holo-[D-alanyl-carrier protein] (rxn54092)
- 3-phosphoadenylylsulfate + alpha-D-glucosaminyl-[heparan sulfate](n) <=> Adenosine 3-5-bisphosphate + H+ + 6-sulfo-alpha-D-glucosaminyl-[heparan sulfate](n) (rxn54129)
- 3-phosphoadenylylsulfate + Photinus luciferin <=> Adenosine 3-5-bisphosphate + H+ + firefly D-sulfoluciferin (rxn54641)
- 3-phosphoadenylylsulfate + (4R)-2-(6-hydroxy-1,3-benzothiazol-2-yl)-4,5-dihydro-1,3-thiazole-4-carboxylate <=> Adenosine 3-5-bisphosphate + H+ + firefly L-sulfoluciferin (rxn54642)
- 3-phosphoadenylylsulfate + Androsterone <=> Adenosine 3-5-bisphosphate + H+ + 3alpha-sulfooxy-5alpha-androstan-17-one (rxn54905)
- H2O + NADPH => Adenosine 3-5-bisphosphate + 2 H+ + NMNH (rxn54936)
- H2O + Acetyl-CoA => Adenosine 3-5-bisphosphate + 2 H+ + S-Acetylphosphopantetheine (rxn55764)
- H2O + Oleoyl-CoA => Adenosine 3-5-bisphosphate + 2 H+ + S-(9Z-octadecenoyl)-4'-phosphopantetheine (rxn55893)
- H2O + Arachidonyl-CoA => Adenosine 3-5-bisphosphate + 2 H+ + S-(5Z,8Z,11Z,14Z-eicosatetraenoyl)-4'-phosphopantetheine (rxn55894)
- 3-phosphoadenylylsulfate + PNP <=> Adenosine 3-5-bisphosphate + H+ + p-nitrophenyl sulfate (rxn56110)
- 3-phosphoadenylylsulfate + 2-Naphthol <=> Adenosine 3-5-bisphosphate + H+ + 2-naphthyl sulfate (rxn56115)
- 3-phosphoadenylylsulfate + 4-isopropylphenol <=> Adenosine 3-5-bisphosphate + H+ + 4-isopropylphenyl sulfate (rxn56116)
- H2O + Propionyl-CoA => Adenosine 3-5-bisphosphate + 2 H+ + propanoyl-4'-phosphopantetheine (rxn56321)
- H2O + Malonyl-CoA => Adenosine 3-5-bisphosphate + 2 H+ + malonyl-4'-phosphopantetheine (rxn56322)
- H2O + Succinyl-CoA => Adenosine 3-5-bisphosphate + 2 H+ + succinyl-4'-phosphopantetheine (rxn56323)
- H2O + 4,8-dimethylnonanoyl-CoA => Adenosine 3-5-bisphosphate + 2 H+ + S-(4,8-dimethylnonanoyl)-4'-phosphopantetheine (rxn56336)
- H2O + (6Z)-octenoyl-CoA => Adenosine 3-5-bisphosphate + 2 H+ + S-(6Z-octenoyl)-4'-phosphopantetheine (rxn56337)
- H2O + alpha-Linolenoyl-CoA => Adenosine 3-5-bisphosphate + 2 H+ + S-(9Z,12Z,15Z-octadecatrienoyl)-4'-phosphopantetheine (rxn56338)
- H2O + Linoleoyl-CoA => Adenosine 3-5-bisphosphate + 2 H+ + S-(9Z,12Z-octadecadienoyl)-4'-phosphopantetheine (rxn56339)
- H2O + 16:1-delta9-CoA => Adenosine 3-5-bisphosphate + 2 H+ + S-(9Z-hexadecenoyl)-4'-phosphopantetheine (rxn56340)
- H2O + (9Z)-tetradecenoyl-CoA => Adenosine 3-5-bisphosphate + 2 H+ + S-(9Z-tetradecenoyl)-4'-phosphopantetheine (rxn56341)
- 3-phosphoadenylylsulfate + Cholate <=> Adenosine 3-5-bisphosphate + H+ + cholate 7-sulfate (rxn56343)
- 3-phosphoadenylylsulfate + Chenodiol <=> Adenosine 3-5-bisphosphate + H+ + chenodeoxycholate 7-sulfate (rxn56346)
- 3-phosphoadenylylsulfate + alpha-Muricholate <=> Adenosine 3-5-bisphosphate + H+ + alpha-muricholate 7-sulfate (rxn56348)
- 3-phosphoadenylylsulfate + 3-O-{N-acetyl-beta-D-glucosaminyl-(1->3)-beta-D-galactosyl-(1->3)-N-acetyl-alpha-D-galactosaminyl}-L-threonyl-[protein] <=> Adenosine 3-5-bisphosphate + H+ + 3-O-{6-O-sulfo-N-acetyl-beta-D-glucosaminyl-(1->3)-beta-D-galactosyl-(1->3)-N-acetyl-alpha-D-galactosaminyl}-L-threonyl-[protein] (rxn56413)
- 3-phosphoadenylylsulfate + 3-O-{N-acetyl-beta-D-glucosaminyl-(1->3)-beta-D-galactosyl-(1->3)-N-acetyl-alpha-D-galactosaminyl}-L-seryl-[protein] <=> Adenosine 3-5-bisphosphate + H+ + 3-O-{6-O-sulfo-N-acetyl-beta-D-glucosaminyl-(1->3)-beta-D-galactosyl-(1->3)-N-acetyl-alpha-D-galactosaminyl}-L-seryl-[protein] (rxn56414)
- 3-phosphoadenylylsulfate + 3-O-{beta-D-galactosyl-(1->3)-[N-acetyl-beta-D-glucosaminyl-(1->6)]-N-acetyl-alpha-D-galactosaminyl}-L-threonyl-[protein] <=> Adenosine 3-5-bisphosphate + H+ + 3-O-{beta-D-galactosyl-(1->3)-[6-O-sulfo-N-acetyl-beta-D-glucosaminyl-(1->6)]-N-acetyl-alpha-D-galactosaminyl}-L-threonyl-[protein] (rxn56415)
- 3-phosphoadenylylsulfate + 3-O-{beta-D-galactosyl-(1->3)-[N-acetyl-beta-D-glucosaminyl-(1->6)]-N-acetyl-alpha-D-galactosaminyl}-L-seryl-[protein] <=> Adenosine 3-5-bisphosphate + H+ + 3-O-{beta-D-galactosyl-(1->3)-[6-O-sulfo-N-acetyl-beta-D-glucosaminyl-(1->6)]-N-acetyl-alpha-D-galactosaminyl}-L-seryl-[protein] (rxn56416)
- 3-phosphoadenylylsulfate + 3-O-{beta-D-GlcA-(1->[3)-alpha-D-Xyl-(1->3)-beta-D-GlcA-(1->](n)-4)-beta-D-Xyl-(1->4)-Rib-ol-P-Rib-ol-P-3-beta-D-GalNAc-(1->3)-beta-D-GlcNAc-(1->4)-O-6-P-alpha-D-Man}-L-Thr-[protein] <=> Adenosine 3-5-bisphosphate + H+ + 3-O-{O-3-S-beta-D-GlcA-(1->[3)-alpha-D-Xyl-(1->3)-beta-D-GlcA-(1->](n)-4)-beta-D-Xyl-(1->4)-Rib-ol-P-Rib-ol-P-3-beta-D-GalNAc-(1->3)-beta-D-GlcNAc-(1->4)-O-6-P-alpha-D-Man}-L-Thr-[protein] (rxn56507)
- 3-phosphoadenylylsulfate + Estradiol 3-glucuronide 17beta-sulfate <=> Adenosine 3-5-bisphosphate + H+ + 17beta-estradiol 3-O-(3-sulfo-beta-D-glucuronate) 17-sulfate (rxn56570)
- 3-phosphoadenylylsulfate + 16alpha,17beta-Estriol 3-(beta-D-glucuronide) <=> Adenosine 3-5-bisphosphate + H+ + 16alpha,17beta-estriol 3-O-(3-sulfo-beta-D-glucuronate) (rxn56572)
- 3-phosphoadenylylsulfate + Estrone glucuronide <=> Adenosine 3-5-bisphosphate + H+ + estrone 3-O-(3-sulfo-beta-D-glucuronate) (rxn56574)
- 3-phosphoadenylylsulfate + 3alpha,20alpha-dihydroxy-5beta-pregnane 3-O-(beta-D-glucuronate) <=> Adenosine 3-5-bisphosphate + H+ + 3alpha,20alpha-dihydroxy-5beta-pregnane 3-O-(3-sulfo-beta-D-glucuronate) (rxn56575)
- 3-phosphoadenylylsulfate + Testosterone glucuronide <=> Adenosine 3-5-bisphosphate + H+ + testosterone 17-O-(3-sulfo-beta-D-glucuronate) (rxn56576)
- 3-phosphoadenylylsulfate + 3beta-androst-5-en-17-one 3-O-(beta-D-glucuronate) <=> Adenosine 3-5-bisphosphate + H+ + 3beta-androst-5-en-17-one 3-O-(3-sulfo-beta-D-glucuronate) (rxn56577)
- 3-phosphoadenylylsulfate + 3alpha,17alpha-dihydroxy-5beta-androstane-11-one-17beta-carboxylate 3-O-(beta-D-glucuronate) <=> Adenosine 3-5-bisphosphate + H+ + 3alpha,17alpha-dihydroxy-5beta-androstane-11-one-17beta-carboxylate 3-O-(3-sulfo-beta-D-glucuronate) (rxn56578)
- 3-phosphoadenylylsulfate + Estradiol-17beta 3-glucuronide <=> Adenosine 3-5-bisphosphate + H+ + 17beta-estradiol 3-O-(3-sulfo-beta-D-glucuronate) (rxn56579)
- 3-phosphoadenylylsulfate + Etiocholan-3alpha-ol-17-one 3-glucuronide <=> Adenosine 3-5-bisphosphate + H+ + 3alpha-hydroxyetiocholan-17-one 3-O-(3-sulfo-beta-D-glucuronate) (rxn56581)
- 3-phosphoadenylylsulfate + p-Ethylphenol <=> Adenosine 3-5-bisphosphate + H+ + 4-ethylphenyl sulfate (rxn56957)
- 3-phosphoadenylylsulfate + Dermatan-sulfate-L-IdoA2S <=> Adenosine 3-5-bisphosphate + H+ + Dermatan-Sulfate (rxn57253)
- 3-phosphoadenylylsulfate + curacin intermediate-[CurM pks] <=> Adenosine 3-5-bisphosphate + H+ + sulfated curacin intermediate-[CurM pks] (rxn57756)
- 3-phosphoadenylylsulfate + chondroitin-[core protein] <=> Adenosine 3-5-bisphosphate + H+ + Chondroitin-sulfate-GlcA2S (rxn57793)
- 3-phosphoadenylylsulfate + 24-epicathasterone <=> Adenosine 3-5-bisphosphate + H+ + 24-epicathasterone-3-O-sulfate (rxn58038)
- 3-phosphoadenylylsulfate + Dermatan-Sulfate <=> Adenosine 3-5-bisphosphate + H+ + Dermatan-NAcGal-46-disulfates (rxn58597)
- 3-phosphoadenylylsulfate + chondroitin-[core protein] <=> Adenosine 3-5-bisphosphate + H+ + Chondroitin-GalNAc-6S (rxn58641)
- 3-phosphoadenylylsulfate + Testosterone <=> Adenosine 3-5-bisphosphate + H+ + testosterone sulfate (rxn59036)
- 3-phosphoadenylylsulfate + DHA <=> Adenosine 3-5-bisphosphate + H+ + 3-beta-hydroxyandrost-5-en-17-one 3-sulfate (rxn59480)
- 3-phosphoadenylylsulfate + Heparan-sulfate-L-IdoA-2S <=> Adenosine 3-5-bisphosphate + H+ + HEPARIN-GLUCOSAMINE-3-O-SULFATE (rxn59562)
- 3-phosphoadenylylsulfate + a D-glutamyl-gamma-D-alanyl-L-2,3-diaminopropanoyl-[SulM L-2,3-diaminopropanoate-carrier protein domain] <=> Adenosine 3-5-bisphosphate + 2 H+ + a D-glutamyl-gamma-D-alanyl-N-sulfo-L-2,3-diaminopropanoyl-[SulM L-2,3-diaminopropanoate-carrier protein domain] (rxn59991)
- 3-phosphoadenylylsulfate + Dermatan-NAcGal-4-sulfates <=> Adenosine 3-5-bisphosphate + H+ + Dermatan-Sulfate (rxn60204)
- 3-phosphoadenylylsulfate + DERMATAN-L-IDURONATE <=> Adenosine 3-5-bisphosphate + H+ + Dermatan-NAcGal-4-sulfates (rxn60580)
- 3-phosphoadenylylsulfate + chondroitin-[core protein] <=> Adenosine 3-5-bisphosphate + H+ + CHONDROITIN-4-SULFATE (rxn60708)
Consumed in:
- H2O + Adenosine 3-5-bisphosphate <=> Phosphate + AMP (rxn00137, EC 3.1.3.7)
- Adenosine 3-5-bisphosphate + H+ + Benzenamine sulfate => 3-phosphoadenylylsulfate + Aniline (rxn01357, EC 2.8.2.3)
- Adenosine 3-5-bisphosphate + 2 H+ + Quercetin 3-sulfate => 3-phosphoadenylylsulfate + Quercetin (rxn01558, EC 2.8.2.25)
- Adenosine 3-5-bisphosphate + L-Cysteate => 3-phosphoadenylylsulfate + H+ + Dehydroalanine (rxn01759)
- Adenosine 3-5-bisphosphate + Quercetin 3,3'-bissulfate => 3-phosphoadenylylsulfate + Quercetin 3-sulfate (rxn01907, EC 2.8.2.26)
- Adenosine 3-5-bisphosphate + H+ + Quercetin 3,4'-bissulfate => 3-phosphoadenylylsulfate + Quercetin 3-sulfate (rxn01908, EC 2.8.2.27)
- Adenosine 3-5-bisphosphate + H+ + Luciferyl sulfate => 3-phosphoadenylylsulfate + Renilla luciferin (rxn02249, EC 2.8.2.10)
- Adenosine 3-5-bisphosphate + H+ + Psychosine sulfate => 3-phosphoadenylylsulfate + Psychosine (rxn02628, EC 2.8.2.13)
- Adenosine 3-5-bisphosphate + H+ + Taurolithocholate sulfate => 3-phosphoadenylylsulfate + Taurolithocholate (rxn02801, EC 2.8.2.14)
- Adenosine 3-5-bisphosphate + H+ + L-Tyrosine methyl ester 4-sulfate => 3-phosphoadenylylsulfate + L-Tyrosine methyl ester (rxn02941, EC 2.8.2.9)
- Adenosine 3-5-bisphosphate + H+ + UDP-N-acetyl-D-galactosamine 4,6-bissulfate => 3-phosphoadenylylsulfate + UDP-N-acetyl-D-galactosamine 4-sulfate (rxn03088, EC 2.8.2.7)
- Adenosine 3-5-bisphosphate + H+ + Sulfoglycolithocholate => 3-phosphoadenylylsulfate + Glycolithocholate (rxn05042, EC 2.8.2.14)
- Adenosine 3-5-bisphosphate => 3-phosphoadenylylsulfate (rxn06411, EC 2.8.2.21)
- Adenosine 3-5-bisphosphate + H+ + Sinalbin => 3-phosphoadenylylsulfate + p-Hydroxybenzyldesulphoglucosinolate (rxn14025, EC 2.8.2.-)
- Adenosine 3-5-bisphosphate + H+ + Sulfite + Ox-Thioredoxin <=> 3-phosphoadenylylsulfate + Red-Thioredoxin (rxn17275, EC 1.8.4.8)
- Adenosine 3-5-bisphosphate + H+ + 3' methylquercetin 3-sulphate => 3-phosphoadenylylsulfate + Isorhamnetin (rxn20880)
- Adenosine 3-5-bisphosphate + H+ + L-tyrosine, O-(3,5-diiodo-4-(sulfooxy)phenyl)-3,5-diiodo- => 3-phosphoadenylylsulfate + 3,3',5,5'-tetraiodo-L-thyronine (rxn20973, EC 2.8.2.1)
- Adenosine 3-5-bisphosphate + H+ + (2S)-2-amino-3-{3,5-diiodo-4-[3-iodo-4-(sulfooxy)phenoxy]phenyl}propanoic acid => 3-phosphoadenylylsulfate + T3 (rxn20974, EC 2.8.2.1)
- Adenosine 3-5-bisphosphate + H+ + 1H-indol-5-ol, 3-(2-aminoethyl)-, hydrogen sulfate (ester) => 3-phosphoadenylylsulfate + Serotonin (rxn21113, EC 2.8.2.1)
- Adenosine 3-5-bisphosphate + H+ + 6-hydroxymelatonin sulfate ester => 3-phosphoadenylylsulfate + 6-Hydroxymelatonin (rxn21359, EC 2.8.2.1)
- Adenosine 3-5-bisphosphate + H+ + N-acetyl-5-hydroxytryptamine sulfate => 3-phosphoadenylylsulfate + N-Acetylserotonin (rxn21360, EC 2.8.2.1)
- Adenosine 3-5-bisphosphate + H+ + Dopamine 3-O-sulfate => 3-phosphoadenylylsulfate + Dopamine (rxn27002, EC 2.8.2.1)
- Adenosine 3-5-bisphosphate + indol-3-ylacetothiohydroxamate-O-sulfonate => 3-phosphoadenylylsulfate + Indolylmethyl-desulfoglucosinolate (rxn32348, EC 2.8.2.-)
- Adenosine 3-5-bisphosphate + H+ + Glycochenodeoxycholate 7-sulfate => 3-phosphoadenylylsulfate + Chenodeoxyglycocholate (rxn39804, EC 2.8.2.34)
- Adenosine 3-5-bisphosphate + A47934 => 3-phosphoadenylylsulfate + Desulfo-A47934 (rxn40401, EC 2.8.2.36)
- Adenosine 3-5-bisphosphate + H+ + OA-6129 C => 3-phosphoadenylylsulfate + OA-6129 B1 (rxn40481)
- Adenosine 3-5-bisphosphate + H+ + (S)-equol 4'-sulfate => 3-phosphoadenylylsulfate + Equol (rxn41500, EC 2.8.2.1)
- Adenosine 3-5-bisphosphate + A47934 => 3-phosphoadenylylsulfate + desulfo-A47934 (rxn43143, EC 2.8.2.36)
- Adenosine 3-5-bisphosphate + H+ + sinalbin => 3-phosphoadenylylsulfate + p-Hydroxybenzyldesulphoglucosinolate (rxn46696)
- Adenosine 3-5-bisphosphate + H+ + thyroxine sulfate => 3-phosphoadenylylsulfate + T4 (rxn49771)
- Adenosine 3-5-bisphosphate + A47934 => 3-phosphoadenylylsulfate + desulfo-A47934 (rxn51128)
- Adenosine 3-5-bisphosphate + H+ + 2-hydroxy-17beta-estradiol 3-sulfate => 3-phosphoadenylylsulfate + 2-OH-Estradiol (rxn53068)
- Adenosine 3-5-bisphosphate + H+ + bisphenyl A sulfate => 3-phosphoadenylylsulfate + Bisphenol A (rxn56117)
- Adenosine 3-5-bisphosphate + H+ + glycocholate 7-sulfate => 3-phosphoadenylylsulfate + Glycocholate (rxn56344)
- Adenosine 3-5-bisphosphate + H+ + taurocholate 7-sulfate => 3-phosphoadenylylsulfate + Taurocholate (rxn56345)
- Adenosine 3-5-bisphosphate + H+ + taurochenodeoxycholate 7-sulfate => 3-phosphoadenylylsulfate + Taurochenodeoxycholate (rxn56347)
- Adenosine 3-5-bisphosphate + H+ + tauro-alpha-muricholate 7-sulfate => 3-phosphoadenylylsulfate + tauro-alpha-muricholate (rxn56350)
- Adenosine 3-5-bisphosphate + H+ + Dopamine 4-O-sulfate => 3-phosphoadenylylsulfate + Dopamine (rxn56418)
- Adenosine 3-5-bisphosphate + H+ + 3,3',5'-triiodo-L-thyronine sulfate => 3-phosphoadenylylsulfate + 3,3',5'-Triiodo-L-thyronine (rxn56419)
- Adenosine 3-5-bisphosphate + H+ + 3,3'-diiodo-L-thyronine sulfate => 3-phosphoadenylylsulfate + 2-amino-3-[4-(4-hydroxy-3-iodophenoxy)-3-iodophenyl]propanoic acid (rxn56420)
- Adenosine 3-5-bisphosphate + H+ + 17beta-estradiol 17-O-(3-sulfo-beta-D-glucuronate) => 3-phosphoadenylylsulfate + Glucuronosylestradiol (rxn56571)
- Adenosine 3-5-bisphosphate + H+ + 16alpha,17beta-estriol 16-O-(3-sulfo-beta-D-glucuronate) => 3-phosphoadenylylsulfate + 16-Glucuronide-estriol (rxn56573)
- Adenosine 3-5-bisphosphate + H+ + 16alpha,17beta-estriol 17-O-(3-sulfo-beta-D-glucuronate) => 3-phosphoadenylylsulfate + 16alpha,17beta-Estriol 17-(beta-D-glucuronide) (rxn56580)
- Adenosine 3-5-bisphosphate + H+ + 7-deoxycylindrospermopsin => 3-phosphoadenylylsulfate + desulfo-7-deoxycylindrospermopsin (rxn60640)